SPACA3 (sperm acrosome associated 3)
Signalling relations curated in SPIKE. Organism: Homo sapiens.

- Interacts with: A2M [PMID 2467766]